Relations of Homo sapiens pyridoxamine 5'-phosphate(1-) in HumanCyc, through Pathway Commons
These relations were computed from reaction records, so a cited paper may support only one of the underlying steps.

pyridoxamine 5'-phosphate(1-) is used to produce pyridoxaminium(1+) [PMID 6380540, 14522954].